A pathway curated in 4 organisms.

Members:
- 6-aminohexanoate-oligomer endohydrolase (EC 3.5.1.117), 3 proteins: [N-(6-aminohexanoyl)]n + H2O = [N-(6-aminohexanoyl)]n-x + [N-(6-aminohexanoyl)]x.
- 6-aminohexanoate-cyclic-dimer hydrolase (EC 3.5.2.12), 2 proteins: 1,8-diazacyclotetradecane-2,9-dione + H2O = N-(6-aminohexanoyl)-6-aminohexanoate
- 6-aminohexanoate-dimer hydrolase (EC 3.5.1.46), 2 proteins: [N-(6-aminohexanoyl)](n) + H2O = [N-(6-aminohexanoyl)](n-1) + 6-aminohexanoate; N-(6-aminohexanoyl)-6-aminohexanoate + H2O = 2 6-aminohexanoate

Pathway: nylon-6 oligomer degradation (xenobiotic degradation).
